flavanone
Mus musculus, Comparative Toxicogenomics Database, MeSH C028610

Flavanone analog results in increased expression of mRNA:
- Cyp1b1, Ugt1a1 (PMID 31621310)

Flavanone results in increased expression of mRNA:
- Cyp1a1 (PMID 20930378)

Interactions in context:
- flavanone promotes the reaction [beta-Naphthoflavone results in increased expression of CYP1A1 mRNA] (PMID 20930378)
